# RFX3 (regulatory factor X3)

Organism: Homo sapiens
Source: OmniPath curated transcription factor targets

Targets, with the resources that list them (3):
- FGF1 (fibroblast growth factor 1): CollecTRI, DoRothEA, ExTRI, TRRUST; PMID 22415835, 23647222
- IL5RA (interleukin 5 receptor subunit alpha): CollecTRI, DoRothEA, TRRUST; PMID 10330134, 10706293
- MAP1A (microtubule associated protein 1A): CollecTRI, DoRothEA, TRRUST; PMID 12411430
